Candidate Homo sapiens genes, from OCR of the figure and alias matching: C2, SM1, HP

Caption: The branch of the flavonoid pathway for the synthesis of flavones in maize. Enzyme abbreviations: CHS, chalchone synthase; CHI, chalcone isomerase; F3H, flavanone-3-hydroxylase; DFR, dihydroflavanone reductase; F3′H, flavanone-3′-hydroxylase; FNS, flavone synthase; RT, rhamnosyl transferase.
Paper: Quantitative trait loci and metabolic pathways. M. D. McMullen, et al. Proc Natl Acad Sci U S A. 1998 Mar 3;95(5):1996-2000. PMC33831, F1
Pathway figure: The branch of the flavonoid pathway for the  synthesis of flavones in maize
